Localization of the key cyclic nucleotide signaling components in a merozoite prior to egress

Organism: Plasmodium falciparum 3D7
Source: Malaria Parasite Metabolic Pathways (MPMP)

Proteins in the map:
- ACB (EC 4.6.1.1): PF3D7_0802600 (Adenylyl cyclase, Acb)
- ARO: PF3D7_0414900 (armadillo-domain containing rhoptry protein)
- CDPK1 (EC 2.7.11.1): PF3D7_0217500 (Calcium-dependent protein kinases; CDPK1)
- CDPK5 (EC 2.7.1.1): PF3D7_1337800 (calcium-dependent protein kinase 5, CDPK5)
- Epac: PF3D7_1417400 (rap guanine nucleotide exchange factor)
- GCa (EC 4.6.1.2): PF3D7_1138400 (guanylyl cyclase alfa Gca)
- PDEa (EC 3.1.4.35): PF3D7_1209500 (cGMP-specific 3',5'-cyclic phosphodiesterase alpha)
- PDEb (EC 3.1.4.17): PF3D7_1321500 (3',5'-cyclic nucleotide phosphodiesterase beta)
- PI4K (EC 2.7.1.67): PF3D7_0509800 (phosphatidylinositol 4-kinase beta)
- PIP5K (EC 2.7.1.68): PF3D7_0110600 (phosphatidylinositol-4-phosphate 5-kinase)
- PKAc (EC 2.7.11.11): PF3D7_0934800 (cAMP-dependent protein kinase catalytic subunit)
- PKAr (EC 2.7.11.11): PF3D7_1223100 (cAMP-dependent protein kinase regulatory subunit)
- PKG (EC 2.7.11.12): PF3D7_1436600 (cGMP-dependent protein kinase)
- PLC (EC 3.1.4.11): PF3D7_1013500 (phosphoinositide-specific phospholipase C)

Category: Physiology > Other functional processes
